MNXR194832: non-specific serine/threonine protein kinase

Reaction: O-Phospho-L-threonyl-AtSERK1 + ADP = L-Threonyl-AtSERK1 + ATP
Not balanced or not checked.
EC numbers: 2.7.11.1 (non-specific serine/threonine protein kinase)

The same reaction in each source database:
- SABIO-RK 15373: ATP + L-Threonyl-AtSERK1 = ADP + O-Phospho-L-threonyl-AtSERK1
